MNXR166747: reaction in the MetaNetX namespace

Reaction: reduced [NADPH--hemoprotein reductase] + abieta-7,13-dien-18-ol + O2 = oxidized [NADPH--hemoprotein reductase] + abieta-7,13-dien-18,18-diol + H2O
Not balanced or not checked.
Compounds:
- reduced [NADPH--hemoprotein reductase] (MNXM1090405; rheaG:11964)
- abieta-7,13-dien-18-ol (MNXM731892; chebi:29510), C20H32O, charge 0, SMILES CC(C)C1=CC2=CC[C@H]3[C@](C)(CO)CCC[C@]3(C)[C@H]2CC1
- O2 (MNXM735438; chebi:15379), O2, charge 0, SMILES O=O
- oxidized [NADPH--hemoprotein reductase] (MNXM1090406; rheaG:11965)
- abieta-7,13-dien-18,18-diol (MNXM3524; chebi:63668), C20H32O2, charge 0, SMILES CC(C)C1=CC2=CC[C@@H]3[C@](C)(CCC[C@@]3(C)C(O)O)[C@H]2CC1
- H2O (WATER; mnx:WATER), H2O, charge 0, SMILES [H]O[H]

The same reaction in each source database:
- Rhea 31983: abieta-7,13-dien-18-ol + reduced [NADPH--hemoprotein reductase] + O2 = abieta-7,13-dien-18,18-diol + oxidized [NADPH--hemoprotein reductase] + H2O + H(+)
